iAF1260: Glycine and Serine Metabolism
Organism: Escherichia coli str. K-12 substr. MG1655
14 reactions and 15 genes.

- NADP+ + D-Serine ⇌ 2-Aminomalonate semialdehyde + H+ + NADPH in the cytosol. D-serine dehydrogenase, encoded by ydfG [b1539].
- NADP+ + L-Serine ⇌ 2-Aminomalonate semialdehyde + H+ + NADPH in the cytosol. L-serine dehydrogenase (EC 1.1.1.276), encoded by ydfG [b1539].
- ATP + (R)-Glycerate → D-Glycerate 2-phosphate + ADP + H+ in the cytosol. Glycerate kinase (EC 2.7.1.31, 2.7.1.165), encoded by garK [b3124].
- 3-Phospho-D-glycerate + NAD+ → 3-Phosphohydroxypyruvate + H+ + NADH in the cytosol. Phosphoglycerate dehydrogenase (EC 1.1.1.95), encoded by serA [b2913].
- 3-Phosphohydroxypyruvate + L-Glutamate → 2-Oxoglutarate + O-Phospho-L-serine in the cytosol. Phosphoserine transaminase (EC 2.6.1.52), encoded by serC [b0907].
- H2O + O-Phospho-L-serine → Phosphate + L-Serine in the cytosol. Phosphoserine phosphatase (L-serine) (EC 3.1.3.3), encoded by serB [b4388].
- L-Serine + 5,6,7,8-Tetrahydrofolate ⇌ Glycine + H2O + 5,10-Methylenetetrahydrofolate in the cytosol. Glycine hydroxymethyltransferase, reversible (EC 2.1.2.1), encoded by glyA [b2551].
- Acetyl-CoA + Glycine ⇌ L-2-Amino-3-oxobutanoate + CoA in the cytosol. Glycine C-acetyltransferase (EC 2.3.1.29, 2.3.1.37), encoded by kbl [b3617].
- L-Serine → Ammonium + Pyruvate in the cytosol. L-serine deaminase (EC 4.3.1.15, 4.3.1.19, 4.3.1.17), encoded by tnaA [b3708] or tdcG [b4471] or sdaA [b1814] or sdaB [b2797].
- N-Methyltryptophan + H2O + O2 → Formaldehyde + Hydrogen peroxide + L-Tryptophan in the cytosol. N-methyltryptophan oxidase (EC 1.5.3.2), encoded by solA [b1059].
- H2O + O-Phospho-L-serine → Phosphate + L-Serine in the periplasm. Phospho-L-serine phosphatase (periplasmic) (EC 3.1.3.3), encoded by aphA [b4055].
- H2O + O2 + Sarcosine → Formaldehyde + Glycine + Hydrogen peroxide in the cytosol. Sarcosine oxidase (EC 1.5.3.1), encoded by solA [b1059].
- D-Serine → Ammonium + Pyruvate in the cytosol. D-serine deaminase (EC 4.3.1.18), encoded by dsdA [b2366].
- NAD+ + L-Threonine → L-2-Amino-3-oxobutanoate + H+ + NADH in the cytosol. L-threonine dehydrogenase (EC 1.1.1.103), encoded by tdh [b3616].

Genes: ydfG, glyA, kbl, garK, serA, solA, serC, serB, aphA, dsdA, tnaA, tdcG, sdaA, sdaB, tdh